Relations of Homo sapiens SH3BGRL in Comparative Toxicogenomics Database, through Pathway Commons
This database curates links between chemicals and genes. Its gene-to-gene pairs are inferred by rule, often only because both genes are linked to the same chemical, so the cited papers may not show a direct effect.

SH3BGRL has its expression controlled by FGF2 [PMID 37664457]; INS [PMID 28628672].
SH3BGRL is affected by 17beta-estradiol [PMID 19167446]; 3-isobutyl-1-methyl-7H-xanthine [PMID 28628672]; Bisphenol B [PMID 34186270]; Delta(9)-tetrahydrocannabinol [PMID 32272438]; Enterolactone [PMID 19167446]; Lactic Acid [PMID 30851411]; N(alpha)-methyl-L-tryptophan [PMID 31054353]; Resveratrol [PMID 19167446]; acrolein [PMID 32699268]; aflatoxin B1 [PMID 27153756]; all-trans-retinoic acid [PMID 33167477]; alpha-pinene [PMID 32699268]; aristolochic acid A [PMID 33212167]; benzo[a]pyrene [PMID 27901495]; benzo[a]pyrene diol epoxide I [PMID 19150397]; bisphenol A [PMID 20219716, 25181051, 28628672, 30903817, 33670352, 37567409]; bisphenol F [PMID 28628672]; cadmium atom [PMID 24376830]; calcitriol [PMID 21592394]; cobalt dichloride [PMID 19320972]; copper(II) sulfate [PMID 19549813]; coumestrol [PMID 19167446]; cyclosporin A [PMID 19770486, 20106945, 25562108]; dexamethasone [PMID 28628672]; dicrotophos [PMID 28302478].
SH3BGRL is affected by doxorubicin [PMID 29803840]; indometacin [PMID 28628672]; ivermectin [PMID 32959892]; ozone [PMID 32699268]; paracetamol [PMID 29067470, 33387578]; phenobarbital [PMID 19159669, 23091169]; potassium chromate [PMID 22714537]; quercetin [PMID 21632981]; silicon dioxide [PMID 25895662]; sunitinib [PMID 31533062]; testosterone [PMID 21592394]; thapsigargin [PMID 22378314]; tunicamycin [PMID 22378314]; valproic acid [PMID 23179753, 25979313, 29154799]; volatile organic compound [PMID 32699268].